EC 2.7.1.26, riboflavin kinase (SABIO-RK enzyme)
Other names: ATP:riboflavin 5'-phosphotransferase; flavokinase; FK; RFK
Class: Transferases > Transferring phosphorous-containing groups > Phosphotransferases with an alcohol group as acceptor

Reactions measured:
- ATP + Riboflavin <-> ADP + Riboflavin-5-phosphate